MNXR206809: reaction in the MetaNetX namespace

Reaction: (S)-carnitine + R total 3 Coenzyme A = R total 3 carnitine + CoA
Not balanced or not checked.
Compounds:
- (S)-carnitine (MNXM1105736; chebi:11060), C7H15NO3, charge 0, SMILES C[N+](C)(C)C[C@@H](O)CC(=O)[O-]
- R total 3 Coenzyme A (MNXM1563870; vmhM:Rtotal3coa), C22H31N7O17P3S*, charge -4, SMILES [*]C(=O)SCCNC(=O)CCNC(=O)[C@H](O)C(C)(C)COP(=O)([O-])OP(=O)([O-])OC[C@H]1O[C@@H](N2C=NC3=C(N)N=CN=C32)[C@H](O)[C@@H]1OP(=O)([O-])[O-]
- R total 3 carnitine (MNXM1563871; vmhM:Rtotal3crn), C8H14NO4*, charge 0, SMILES [*]C(=O)O[C@H](CC(=O)[O-])C[N+](C)(C)C
- CoA (MNXM727276; chebi:57287), C21H32N7O16P3S, charge -4, SMILES CC(C)(COP(=O)([O-])OP(=O)([O-])OC[C@H]1O[C@@H](N2C=NC3=C2N=CN=C3N)[C@H](O)[C@@H]1OP(=O)([O-])[O-])[C@@H](O)C(=O)NCCC(=O)NCCS

The same reaction in each source database:
- VMH RTOTAL3CRNCPT1: L-Carnitine + R total 3 Coenzyme A => Coenzyme A + R total 3 carnitine
- VMH RTOTAL3CRNCPT2: Coenzyme A + R total 3 carnitine => L-Carnitine + R total 3 Coenzyme A
